Pathway: FAD biosynthesis
Organism: Thermoplasma acidophilum (strain ATCC 25905 / DSM 1728 / JCM 9062 / NBRC 15155 / AMRC-C165)

Class: Cofactor biosynthesis

Sub-pathway: FAD from FMN
Step 1 of 1: FAD synthase, gene ribL (Ta1139), UniProt Q9HJ34, EC 2.7.7.2
  FMN + ATP + H(+) = FAD + diphosphate [RHEA:17237]
  Cofactors: a divalent metal cation
  Function: Catalyzes the transfer of the AMP portion of ATP to flavin mononucleotide (FMN) to produce flavin adenine dinucleotide (FAD) coenzyme.
  Evidence for the pathway: by sequence model
